Caption: ALA, 5-aminolevulinic acid; PBGS, porphobilinogen synthase; PBGD, porphobilinogen deaminase; UROS, uroporphyrinogen III synthase; SUMT, S-adenosyl-l-methionine-dependent urogen III methyltransferase; SAM, S-adenosyl-l-methionine; SAH, S-adenosylhomocysteine
Paper: In Vitro Optimization of Enzymes Involved in Precorrin-2 Synthesis Using Response Surface Methodology. Huan Fang, et al. PLoS One. 2016;11(3):e0151149. PMC4790935, F1
Pathway figure: In Vitro Optimization of Enzymes Involved in Precorrin-2 Synthesis Using Response Surface Methodology
